Curated chemical-gene interactions, Comparative Toxicogenomics Database
Organism: Rattus norvegicus

The compound results in decreased expression of protein:
- A2m, Abcb6, Abcg5, Ackr3, Acsbg2, Actn1, Adcy2, Add1, Aebp1, Alox15, Ankh, Anxa6, Armc5, Atn1, Atp2a1, Avil, Bcan, Brca1, Brdt, Brinp3, Cacna1c, Cacna1s, Cacna2d1, Carmil3, Cc2d1a, Ccn1, Cdh22, Cdk5rap2, Cftr, Cntn3, Col27a1, Colec12, Cops2, Cyp17a1, Cyp4f4, Ddr1, Ddx46, Dhx30, Dlg2, Dlst, Duox2, Ecel1, Elac2, Epha3, Epha6, Erc2, Ercc3, Esm1, Exoc3, Farp1, Fbln5, Fhl5, Flt1, Flt4, Gars1, Gc, Gclc, Gimap8, Gnl1, Gphn, Gria3, Grik5, Grm1, Grm5, Grn, Gtf2i, Gucy2e, Hadha, Hif3a, Htra4, Igsf9, Insr, Insrr, Ints14, Iqsec3, Itpkc, Itsn1, Kbtbd8, Kcna5, Kcnb2, Kcnh3, Kcnt1, Kdm3a, L3mbtl2, Lct, Lef1, Lepr, Lhb, Lpar3, Lpp, Lrrc8c, Ltbp2, Magi2, Man1b1, Man2c1, Map3k1, Mark1, Mast1, Mcm9, Mcmdc2, Med23, Mlec, Mmel1, Mrc2, Mylip, Myo1a, Nlk, Noc4l, Npl, Npr2, Nr3c2, Nrxn2, Odf2, Or6a2, Orc4, Paf1, Palm, Pds5a, Pelp1, Pgap1, Phactr1, Pik3ca, Pik3cb, Pip5k1a, Plcb2, Pld1, Plk3, Plod3, Pnlip, Ppfia4, Psmd2, Ptdss2, Ptprs, Rapgef2, Recql, Rexo5, Rimbp2, Ripor2, Rnf157, Rnf2, Rnf8, Rtel1, Sart1, Scg2, Scn4b, Scnn1a, Sec16b, Sema6c, Sidt2, Slc26a3 (PMID 34896426)
- Slc38a5, Slc44a2, Slc4a4, Slc52a2, Slc9a4, Slfn9, Smarcad1, Smc3, Sned1, Sobp, Spag1, Ssrp1, Stab2, Stx12, Synrg, Tab2, Tbc1d2, Tbx5, Tex14, Tgfb1, Tgm1, Tigd5, Trim35, Trpa1, Trpc1, Trpc3, Trpc4, Unc13b, Unc5d, Usp4, Vav1, Veph1, Washc2c, Wdr26, Wdr81, Zfp148, Zfp335 (PMID 34896426)

The compound affects the expression of mRNA:
- Amh, Brdt, Casp3, Cd9, Creb1, Crem, Cyp17a1, Dazap1, Ddx25, Dnmt3b, Gata4, Gdnf, Hdac4, Hdc, Hmgcr, Hmgcs1, Hmox1, Hp1bp3, Hsd17b3, Hsd3b1, Hsf2, Kitlg, Mdga2, Nfe2l2, Nqo1, Ovol1, Prm2, Rhoxf5, Scarb1, Sirt1, Star, Tet1, Tgfb1, Tnp2, Trdmt1, Tspo, Ybx2 (PMID 34896426)

The compound results in decreased expression of mRNA:
- Ar, Bax, Ciita, Crebbp, Ddx3y, Ep300, Ezh2, Gfra1, Hdac10, Lhcgr, Ncoa7, Nr0b1, Prm1, Sox9, Vim, Wt1 (PMID 34896426)
- Amh, Crem, Fshr, Gata4, Hdac4, Lhcgr, Nqo1, Pcna, Sirt1, Tgfb2, Trdmt1, Tspo, Ybx2 (PMID 36053783)

The compound results in increased expression of mRNA:
- Bcl2, Cyp11a1, Dnmt3a, Fshr, Hdac1, Hif1a, Pcna, Trpm2 (PMID 34896426)
- Casp9, Cyp17a1, Ezh2, Hmgcr, Hmgcs1, Scarb1, Star, Wt1 (PMID 36053783)
- Cyp2b1, Cyp2b2 (PMID 18022748)

The compound results in increased expression of protein:
- Adamts7, Camsap1, Erbb3, Fem1b, Fshb, Gnrh1, Inhba, Mamdc4, Nbr1, Oas3, Ptgs1, Rbck1, Tgoln2, Tshb (PMID 34896426)
- Kiss1 (PMID 36053783)

The compound affects the expression of protein:
- Arpc1b, Camkk1, Kiss1, Pacs1, Pex6, Ppig, Prkar1b, Prl, Slc12a1, Srebf2 (PMID 34896426)

The compound results in increased activity of protein:
- Cat (PMID 35678313)

The compound affects the activity of protein:
- Gpt (PMID 35678313)

Effects on cell and tissue processes:
- the compound results in decreased 3beta-hydroxysteroid dehydrogenase activity, in Testis (PMID 34896426, 36053783)
- the compound results in decreased acrosome reaction, in Acrosome (PMID 34896426)
- the compound affects alkaline phosphatase activity, in Serum (PMID 35678313)
- NR1I3 protein affects the reaction [the compound results in increased cell population proliferation], in Liver (PMID 29142176)
- the compound results in increased cell population proliferation, in Liver (PMID 29142176)
- the compound affects cholesterol metabolic process, in Serum (PMID 35678313)
- [the compound affects cholesterol metabolic process] which results in increased abundance of Cholesterol, in Serum (PMID 35678313)
- [the compound affects cholesterol metabolic process] which results in increased abundance of Cholesterol, VLDL, in Serum (PMID 35678313)
- the compound affects DNA biosynthetic process, in Hepatocytes, Cells, Cultured (PMID 29142176)
- the compound results in decreased estradiol 17-beta-dehydrogenase activity, in Testis (PMID 34896426)
- the compound affects glutathione peroxidase activity, in Prostate (PMID 35678313)
- the compound results in increased glutathione peroxidase activity, in Testis (PMID 35678313)
- the compound results in increased glutathione peroxidase activity, in Liver (PMID 35678313)
- the compound results in increased glutathione peroxidase activity, in Lung (PMID 35678313)
- the compound results in increased glutathione peroxidase activity, in Kidney (PMID 35678313)
- the compound affects lactate dehydrogenase activity, in Serum (PMID 35678313)
- the compound affects L-aspartate:2-oxoglutarate aminotransferase activity, in Serum (PMID 35678313)
- the compound affects lipid catabolic process, in Testis (PMID 35678313)
- the compound affects lipid catabolic process, in Prostate (PMID 35678313)
- the compound affects lipid catabolic process, in Liver (PMID 35678313)
- the compound affects lipid catabolic process, in Lung (PMID 35678313)
- the compound affects lipid catabolic process, in Kidney (PMID 35678313)
- [the compound affects lipid catabolic process] which results in increased abundance of Malondialdehyde, in Testis (PMID 35678313)
- [the compound affects lipid catabolic process] which results in increased abundance of Malondialdehyde, in Prostate (PMID 35678313)
- [the compound affects lipid catabolic process] which results in increased abundance of Malondialdehyde, in Liver (PMID 35678313)
- [the compound affects lipid catabolic process] which results in increased abundance of Malondialdehyde, in Lung (PMID 35678313)
- [the compound affects lipid catabolic process] which results in increased abundance of Malondialdehyde, in Kidney (PMID 35678313)
- the compound affects nitric oxide metabolic process, in Testis (PMID 35678313)
- the compound affects nitric oxide metabolic process, in Prostate (PMID 35678313)
- the compound affects nitric oxide metabolic process, in Liver (PMID 35678313)
- the compound affects nitric oxide metabolic process, in Lung (PMID 35678313)
- the compound affects nitric oxide metabolic process, in Kidney (PMID 35678313)
- [the compound affects nitric oxide metabolic process] which results in increased abundance of Nitric Oxide, in Testis (PMID 35678313)
- [the compound affects nitric oxide metabolic process] which results in increased abundance of Nitric Oxide, in Prostate (PMID 35678313)
- [the compound affects nitric oxide metabolic process] which results in increased abundance of Nitric Oxide, in Liver (PMID 35678313)
- [the compound affects nitric oxide metabolic process] which results in increased abundance of Nitric Oxide, in Lung (PMID 35678313)
- [the compound affects nitric oxide metabolic process] which results in increased abundance of Nitric Oxide, in Kidney (PMID 35678313)
- the compound affects spermatogenesis, in Epididymis, Spermatozoa (PMID 34896426)
- the compound results in decreased sperm capacitation, in Spermatozoa (PMID 34896426)
- the compound results in increased superoxide dismutase activity, in Liver (PMID 35678313)
- the compound results in increased superoxide dismutase activity, in Kidney (PMID 35678313)
- the compound results in increased superoxide dismutase activity, in Prostate (PMID 35678313)
- the compound affects testosterone biosynthetic process, in Serum (PMID 34896426, 36053783)
- [the compound affects testosterone biosynthetic process] which results in decreased abundance of Testosterone, in Serum (PMID 34896426, 36053783)
- the compound affects triglyceride metabolic process, in Serum (PMID 35678313)
- [the compound affects triglyceride metabolic process] which affects the abundance of Triglycerides, in Serum (PMID 35678313)

Compound: Pyrethrins (MeSH D011722)
